EC 2.3.1.94: 6-deoxyerythronolide-B synthase (BRENDA)
Synonyms: 6-deoxyerythronolide B, 6-deoxyerythronolide B synthase, DEBS, DEBS1, DEBS2, DEBS3, deoxyerythronolide B synthase, deoxyerythronolide B synthase 1, deoxyerythronolide B synthase 2, deoxyerythronolide B synthase 3, erythromycin polyketide synthase, erythronolide condensing enzyme, erythronolide synthase, PKS, polyketide synthase, synthase, erythronolide
BRENDA pathways: macrolide antibiotic biosynthesis
KEGG pathways: Biosynthesis of 12-, 14- and 16-membered macrolides; Biosynthesis of secondary metabolites
MetaCyc pathways: erythromycin D biosynthesis

Protein in Saccharopolyspora erythraea: studied in [Roberts 1984, Khosla 2007, Kapur 2008, Pistorino 2009, Wang 2008, Katz 2009, Charkoudian 2011]; eryA (Q03131) [Wong 2010]; eryA (Q03133) [Tsai 2001]; eryA (Q03131), eryA (Q03132), eryA (Q03133) [Pfeifer 2001]; eryA (Q03131), eryA (Q03132), eryA (Q03133) (Q03131, i.e. modules 1 and 2, Q03132, i.e. modules 3 and 4, Q03133, i.e. modules 5 and 6) [Kumpfmueller 2016, Lowry 2013, Edwards 2014]; eryA (Q03131), eryA (Q03132), eryA (Q03133) (Q03131, i.e. modules 1 and 2, Q03132, i.e. modules 3 and 4, Q03133, i.e. modules 5 and6) [Dunn 2014]; eryA (Q03133) (modules 5 and 6 including thioesterase domain) [Argyropoulos 2016]; eryA (Q03133) (6-deoxyerythronolide-B synthase EryA3, modules 5 and 6) [Koryakina 2017]; eryA (Q03131), eryA (Q03132), eryA (Q03133) (Q03131 i.e. modules 1 and 2, Q03132 i.e. modules 3 and 4, Q03133 i.e. modules 5 and 6) [Robbins 2016, Ostrowski 2016]
Natural substrates and products in Saccharopolyspora erythraea: 6 methylmalonyl-CoA + propionyl-CoA + 6 NADPH + 6 H+ -> 6-deoxyerythronolide b + 7 CoA + 6 CO2 + H2O + 6 NADP+ (formation of a key intermediate in the biosynthesis of erythromycin) [Roberts 1984]; propanoyl-CoA + 6 (2S)-methylmalonyl-CoA + 6 NADPH + 6 H+ -> 6-deoxyerythronolide B + 7 CoA + 6 CO2 + H2O + 6 NADP+ [Khosla 2007, Wong 2010, Kapur 2008, Pistorino 2009, Wang 2008, Katz 2009, Tsai 2001, Pfeifer 2001]; unidirectional translocation of the growing polyketide chain along the 6-deoxyerythronolide B synthase, ratchet mechanism, overview [Charkoudian 2011]
Substrates and products in Saccharopolyspora erythraea: 6 methylmalonyl-CoA + propionyl-CoA + 6 NADPH + 6 H+ -> 6-deoxyerythronolide b + 7 CoA + 6 CO2 + H2O + 6 NADP+ [Roberts 1984]; the cis-acyltransferase domain from DEBS module 3 transfers a methylmalonyl extender unit from the corresponding carboxyacyl-CoA precursor onto the phosphopantetheine arm of the acyl carrier protein within the same module. The presence of the acyl carrier protein has little effect on the specificity of the cis-acyltransferase domain for carboxyacyl-CoA substrates, but has a marked influence on the corresponding specificity parameters for the trans-acyltransferases from the disorazole and kirromycin synthases. Comparative analysis of the substrate specificity [Dunn 2014]; propanoyl-CoA + 6 (2S)-methylmalonyl-CoA + 6 NADPH + 6 H+ -> 6-deoxyerythronolide B + 7 CoA + 6 CO2 + H2O + 6 NADP+ [Dunn 2014, Lowry 2013]; propanoyl-CoA + 5 (2S)-methylmalonyl-CoA + (2S)-ethylmalonyl-CoA + 6 NADPH + 6 H+ -> (3R,4S,5R,6R)-6-ethyl-4-hydroxy-3,5-dimethyltetrahydro-2H-pyran-2-one + ? (product: product of truncated enzyme consisting of loading didomain-module1-module2+thioesterase) [Lowry 2013]; propanoyl-CoA + 5 (2S)-methylmalonyl-CoA + (2S)-ethylmalonyl-CoA + 6 NADPH + 6 H+ -> (3R,5R,6S)-6-[(2S,3R)-3-hydroxypentan-2-yl]-3,5-dimethyldihydro-2H-pyran-2,4(3H)-dione + ? (product: product of truncated enzyme consisting of loading didomain-module1-module2-module3+thioesterase) [Lowry 2013]; propanoyl-CoA + 5 (2S)-methylmalonyl-CoA + (2S)-ethylmalonyl-CoA + 6 NADPH + 6 H+ -> 8-ethyl-8-desmethyl-6-deoxyerythronolide B + 7 CoA + 6 CO2 + H2O + 6 NADP+ (product: putative analog, 8-ethyl-8-desmethyl-6-deoxyerythronolide B, is generated by the assembly line in the presence of non-limiting concentrations of ethylmalonyl-CoA and is produced in comparable amounts to the natural 6-dEB product) [Lowry 2013]; propanoyl-CoA + (2S)-methylmalonyl-CoA + NADPH -> (3R,4S,5R,6R)-6-ethyl-4-hydroxy-3,5-dimethyloxan-2-one + ? [Robbins 2016]
Inhibitors (-) in Saccharopolyspora erythraea: Tetrahydrocerulenin [Roberts 1984]; (3R,5R)-diphenyl 6-(3,5-dihydroxy-6-phenylhexanoylamino)hexylphosphonate phosphonate ester, close structural homolog of substrates known to undergo macrocyclization and hydrolysis. The ester effectively inhibits the enzyme, but does not lead to co-complex structures. Pretreatment of recombinant thioesterase, residues15-283, with inhibitor for 18 h abolishes enzymatic activity for hydrolysis of the N-acetyl-cysteamine thioester of 3-hydroxyheptanoate [Argyropoulos 2016]; (3S,5R)-diphenyl 6-(3,5-dihydroxy-6-phenylhexanoylamino)hexylphosphonate phosphonate ester, close structural homolog of substrates known to undergo macrocyclization and hydrolysis. The ester effectively inhibits the enzyme, but does not lead to co-complex structures. Pretreatment of recombinant thioesterase, residues15-283, with inhibitor for 18 h abolishes enzymatic activity for hydrolysis of the N-acetyl-cysteamine thioester of 3-hydroxyheptanoate [Argyropoulos 2016]; prop-2-en-1-ylphosphonic acid 88% inhibition [Argyropoulos 2016]
kcat in Saccharopolyspora erythraea: 0.0067 s-1 for propanoyl-CoA (mutant H384A, pH 7.2, temperature not specified in the publication) [Robbins 2016]; 0.028 s-1 for propanoyl-CoA (mutant Q386E, pH 7.2, temperature not specified in the publication) [Robbins 2016]; 0.032 s-1 for propanoyl-CoA (mutant H457A, pH 7.2, temperature not specified in the publication) [Robbins 2016]; 0.038 s-1 for propanoyl-CoA (mutant N381A, pH 7.2, temperature not specified in the publication) [Robbins 2016]; 0.038 s-1 for propanoyl-CoA (mutant N455L, pH 7.2, temperature not specified in the publication) [Robbins 2016]; 0.04 s-1 for propanoyl-CoA (mutant S315A, pH 7.2, temperature not specified in the publication) [Robbins 2016]; 0.042 s-1 for propanoyl-CoA (wild-type, pH 7.2, temperature not specified in the publication) [Robbins 2016]; 0.048 s-1 for propanoyl-CoA (mutant T209A, pH 7.2, temperature not specified in the publication) [Robbins 2016]
Function in Saccharopolyspora erythraea: enzyme-substrate interactions are involved in the translocation of a polyketide from ACP2 to ketosynthase KS3, the ACP domain of the 6-deoxyerythronolide B synthase contributes to its association with its ketosynthase, KS, translocation partner, models for KS-ACP recognition during chain elongation and chain translocation, docking model, overview. Determination of selective proteinprotein interactions between the two partners using CF3-S-ACP as probe. The acyl chain substrate also has a significant influence on this interaction [Charkoudian 2011]; physiological function (ketoreductases from DEBS modules 2 and 5 display little preference for oxidation of substrates tethered to their cognate ACP domains over those attached to the other ACP domains tested. The ketoreductase from DEBS module 1 shows an about 10-50fold preference for substrate attached to its native ACP domain, whereas the ketoreductase from DEBS module 6 displays an about 10fold preference for the ACP from DEBS module 5) [Ostrowski 2016]
Localisation in Saccharopolyspora erythraea: cytosol [Pistorino 2009]
Variants in Saccharopolyspora erythraea: site-directed mutagenesis to identify ACP residues that contribute to the observed specificity. Module 3 of the 6-deoxyerythronolide B synthase is reengineered to catalyze two successive rounds of chain elongation [Charkoudian 2011]; development of expression and purification protocols for subunits DEBS2 and DEBS3 from recombinant strains of Escherichia coli [Lowry 2013]; development of mutations that shift the extender unit selectivity of the DEBS terminal module Ery6 (lacking a TE domain) towards either extender unit 2-methylmalonyl-CoA or (prop-2-yn-1-yl)propanedioyl-CoA. Mutants are able to use non-natural alkynyl-modified extender units while maintaining more than twice the activity of the wild-type with its natural substrate [Koryakina 2017]; V187A/Y189R (mutant is able to utilize non-natural alkynyl-modified extender units) [Koryakina 2017]; Y189R (mutant produces the propargyl analogue of 10-deoxymethynolide as the major product, while the wild-type enzyme prefers the natural substrate 2-methylmalonyl-CoA to provide the natural macrolactone 10-deoxymethynolide as the major product) [Koryakina 2017]; C211A (mutation at the ketosynthase domain active site, exhibits no turnover activity, but is still a competent methylmalonyl-ACP decarboxylase) [Robbins 2016]; H346A (mutation at the ketosynthase domain, mutant exhibits reduced rates of both chain translocation and chain elongation, with a greater effect on the latter half-reaction) [Robbins 2016]; H384A (mutation at the ketosynthase domain, residue contributes to methylmalonyl-ACP decarboxylation) [Robbins 2016]; H457A (activity similar to wild-type) [Robbins 2016]; K379A (mutation at the ketosynthase domain, residue promotes C-C bond formation) [Robbins 2016]; N381A (increase in activity) [Robbins 2016]; N455L (activity similar to wild-type) [Robbins 2016]; Q386E (about 25% of wild-type activity) [Robbins 2016]; S315A (mutation at the ketosynthase domain, residue plays a role in coupling decarboxylation to C-C bond formation) [Robbins 2016]; T209A (increase in activity) [Robbins 2016]
Subunits in Saccharopolyspora erythraea: x * 37000, enzyme may be a component of a multifunctional protein or may exist as a dimer SDS-PAGE [Roberts 1984]; oligomer (the polyketide product is synthesized by the processive action of a loading didomain, six extension modules and a terminal thioesterase domain, as a minimal requirement for chain extension, each module contains a set of three functional domains, a ketosynthase, an acyltransferae, and an acyl carrier protein) [Khosla 2007]; DEBS is organized into modules comprising of multiple catalytic domains, to assemble short acyl-CoA precursors into complex polyketide products, each module contains minimally three functional domains, a beta-ketosynthase, an acyltransferase, and an acyl carrier protein [Wong 2010]; DEBS is organized into modules comprising of multiple catalytic domains, to assemble short acyl-CoA precursors into complex polyketide products, each module contains minimally three functional domains, a beta-ketosynthase, KS, an acyltransferase, AT, and an acyl carrier protein, ACP [Katz 2009]; homodimer (thioesterase domain, 2 * 33000) [Tsai 2001]; deoxyerythronolide B synthase consists of several modules, formed by acyltransferases, acyl carrier proteins, ketosynthases, ketoreductases, dehydratases, enoylreductases and thioesterases [Tsai 2001]; solution structure of ACP2, the tertiary fold of ACP2 is a three-helix bundle, overview [Charkoudian 2011]
Molecular weight in Saccharopolyspora erythraea: 37000 Da (x * 37000, enzyme may be a component of a multifunctional protein or may exist as a dimer SDS-PAGE) [Roberts 1984]; 75000 Da (gel filtration) [Roberts 1984]; 10000 Da (ACP domain) [Kapur 2008]; 90000 Da (crosslinked ketosynthase3-acyltransferase3-ACP3 and ketosynthase5-acyltransferase5-ACP5 domains, determined by SDS-PAGE) [Kapur 2008]; 33000 Da (thioesterase domain, 2 * 33000) [Tsai 2001]; 66000 Da (thioesterase domain, homodimer) [Tsai 2001]; 332000 Da [Pfeifer 2001]; 370000 Da [Pfeifer 2001]; 380000 Da [Pfeifer 2001]
Stability in Saccharopolyspora erythraea: susceptible to proteolysis [Roberts 1984]
Crystal structure in Saccharopolyspora erythraea: the crystal structure of the thioesterase domain from deoxyerythronolide B synthase is solved to 2.8 A resolution [Tsai 2001]; structures of a construct of DEBS thioesterase domain alone at 1.7 A, and DEBS thioesterase domain bound with a simple allylphosphonate, prop-2-en-1-ylphosphonic acid, at 2.1 A resolution [Argyropoulos 2016]; small-angle X-ray scattering analyses of a whole module and a bimodule from 6-deoxyerythronolide B synthase DEBS, as well as a set of domains. Data support a model in which the third module of DEBS forms a disc-shaped structure capable of caging the acyl carrier protein domain proximal to each active site. The molecular envelope of DEBS3 is a thin elongated ellipsoid, and the modules 5 and 6 stack collinearly along the 2fold axis of symmetry [Edwards 2014]
Cloning in Saccharopolyspora erythraea: heterologous expression in Streptomyces coelicolor and Escherichia coli [Khosla 2007]; the acyltransferase domains, AT1, AT2, AT4, AT5 and AT6, from DEBS are expressed as stand-alone proteins with their ketosynthase-to-acyltransferase and post-acyltransferase linkers, ketosynthase3-acyltransferase3 and ketosynthase6-acyltransferase6 didomains and discrete acyl carrier protein domain expression vectors are constructed, the vector pET28a is used for expression in Escherichia coli BL21DE3 cells [Wong 2010]; the ACP construct is engineered with the FLAG epitope [Kapur 2008]; for expression in Escherichia coli cells [Pistorino 2009]; the three DEBS genes are sequentially integrated into the Escherichia coli BAP1 chromosome [Wang 2008]; the thioesterase domain from deoxyerythronolide B synthase is cloned for expression in Escherichia coli cells [Tsai 2001]; a variant of DEBS1 is cloned into the vector pET21c [Pfeifer 2001]; into the vector pET21c [Pfeifer 2001]; expression in Bacillus subtilis [Kumpfmueller 2016]; expression in Escherichia coli [Lowry 2013, Robbins 2016]
Purification in Saccharopolyspora erythraea: using a Ni-agarose and a Poros HQ column [Tsai 2001]
Application in Saccharopolyspora erythraea: biotechnology (a new Escherichia coli stain, YW9, is created, featuring a plasmid-free heterologous pathway for the production of the polyketide product 6-deoxyerythronolide B) [Wang 2008]; biotechnology (polyketide synthases synthesize the polyketide cores of biologically active compounds, including natural products that have become important pharmaceuticals, like erythromycin) [Tsai 2001]; biotechnology (a derivative of Escherichia coli is genetically engineered to produce 6-deoxyerythronolide B, the macrocyclic core of the antibiotic erythromycin) [Pfeifer 2001]; synthesis (the deoxyerythronolide B synthase genes are functionally expressed in Bacillus subtilis when the native eryAIIII operon is separated into three individual expression cassettes with optimized ribosomal binding sites. A synthesis of 6-deoxyerythronolide B can be detected by using the acetoininducible acoA promoter and a fed-batch simulating EnBase-cultivation strategy. Bacillus subtilis is capable of the secretion of 6-deoxyerythronolide B into the medium. The deletion of the prpBD operon of Bacillus subtilis, responsible for propionyl-CoA utilization, results in a significant increase of the 6-deoxyerythronolide B product yield when exogenous propionate is provided) [Kumpfmueller 2016]; analysis (kinetic assay for the megasynthase that stoichiometrically relates NADPH consumption to polyketide production) [Lowry 2013]
Names used in Saccharopolyspora erythraea: 6-deoxyerythronolide B synthase [Khosla 2007, Wong 2010, Kapur 2008, Charkoudian 2011]; DEBS [Khosla 2007, Wong 2010, Kapur 2008, Pistorino 2009, Wang 2008, Katz 2009, Tsai 2001, Lowry 2013]; PKS [Khosla 2007, Kapur 2008, Pistorino 2009, Katz 2009, Tsai 2001, Pfeifer 2001]; polyketide synthase [Khosla 2007, Kapur 2008, Pistorino 2009, Katz 2009, Tsai 2001, Pfeifer 2001]; 6-deoxyerythronolide B [Pistorino 2009, Katz 2009]; deoxyerythronolide B synthase [Wang 2008, Tsai 2001]; erythromycin polyketide synthase [Tsai 2001]; DEBS1 [Pfeifer 2001]; DEBS2 [Pfeifer 2001]; DEBS3 [Pfeifer 2001, Koryakina 2017]; deoxyerythronolide B synthase 1 [Pfeifer 2001]; deoxyerythronolide B synthase 2 [Pfeifer 2001]; deoxyerythronolide B synthase 3 [Pfeifer 2001]; erythronolide synthase [Argyropoulos 2016]; eryA [Robbins 2016]

References:
[Roberts 1984] Roberts, G.; Leadly, P.F. Use of [3H]tetrahydrocerulenin to assay condensing enzyme activity in Streptomyces erythreus (1984), Biochem. Soc. Trans., 12, 642-643.
[Khosla 2007] Khosla, C.; Tang, Y.; Chen, A.Y.; Schnarr, N.A.; Cane, D.E. Structure and mechanism of the 6-deoxyerythronolide B synthase (2007), Annu. Rev. Biochem., 76, 195-221.
[Wong 2010] Wong, F.T.; Chen, A.Y.; Cane, D.E.; Khosla, C. Protein-protein recognition between acyltransferases and acyl carrier proteins in multimodular polyketide synthases (2010), Biochemistry, 49, 95-102.
[Kapur 2008] Kapur, S.; Worthington, A.; Tang, Y.; Cane, D.E.; Burkart, M.D.; Khosla, C. Mechanism based protein crosslinking of domains from the 6-deoxyerythronolide B synthase (2008), Bioorg. Med. Chem. Lett., 18, 3034-3038.
[Pistorino 2009] Pistorino, M.; Pfeifer, B.A. Efficient experimental design and micro-scale medium enhancement of 6-deoxyerythronolide B production through Escherichia coli (2009), Biotechnol. Prog., 25, 1364-1371.
[Wang 2008] Wang, Y.; Pfeifer, B. 6-Deoxyerythronolide B production through chromosomal localization of the deoxyerythronolide B synthase genes in E. coli (2008), Metab. Eng., 10, 33-38.
[Katz 2009] Katz, L. The DEBS paradigm for type I modular polyketide synthases and beyond (2009), Methods Enzymol., 459, 113-142.
[Tsai 2001] Tsai, S.C.; Miercke, L.J.W.; Krucinski, J.; Gokhale, R.; Chen, J.C.H.; Foster, P.G.; Cane, D.E.; Khosla, C.; Stroud, R.M. Crystal structure of the macrocycle-forming thioesterase domain of the erythromycin polyketide synthase: Versatility from a unique substrate channel (2001), Proc. Natl. Acad. Sci. USA, 98, 14808-14813.
[Pfeifer 2001] Pfeifer, B.A.; Admiraal, S.J.; Gramajo, H.; Cane, D.E.; Khosla, C. Biosynthesis of complex polyketides in a metabolically engieered strain of Escherichia coli (2001), Science, 291, 1790-1792.
[Charkoudian 2011] Charkoudian, L.K.; Liu, C.W.; Capone, S.; Kapur, S.; Cane, D.E.; Togni, A.; Seebach, D.; Khosla, C. Probing the interactions of an acyl carrier protein domain from the 6-deoxyerythronolide B synthase (2011), Protein Sci., 20, 1244-1255.
[Kumpfmueller 2016] Kumpfmueller, J.; Methling, K.; Fang, L.; Pfeifer, B.A.; Lalk, M.; Schweder, T. Production of the polyketide 6-deoxyerythronolide B in the heterologous host Bacillus subtilis (2016), Appl. Microbiol. Biotechnol., 100, 1209-1220.
[Dunn 2014] Dunn, B.J.; Watts, K.R.; Robbins, T.; Cane, D.E.; Khosla, C. Comparative analysis of the substrate specificity of trans- versus cis-acyltransferases of assembly line polyketide synthases (2014), Biochemistry, 53, 3796-3806.
[Argyropoulos 2016] Argyropoulos, P.; Bergeret, F.; Pardin, C.; Reimer, J.M.; Pinto, A.; Boddy, C.N.; Schmeing, T.M. Towards a characterization of the structural determinants of specificity in the macrocyclizing thioesterase for deoxyerythronolide B biosynthesis (2016), Biochim. Biophys. Acta, 1860, 486-497.
[Lowry 2013] Lowry, B.; Robbins, T.; Weng, C.H.; OBrien, R.V.; Cane, D.E.; Khosla, C. In vitro reconstitution and analysis of the 6-deoxyerythronolide B synthase (2013), J. Am. Chem. Soc., 135, 16809-16812.
[Edwards 2014] Edwards, A.L.; Matsui, T.; Weiss, T.M.; Khosla, C. Architectures of whole-module and bimodular proteins from the 6-deoxyerythronolide B synthase (2014), J. Mol. Biol., 426, 2229-2245.
[Koryakina 2017] Koryakina, I.; Kasey, C.; McArthur, J.B.; Lowell, A.N.; Chemler, J.A.; Li, S.; Hansen, D.A.; Sherman, D.H.; Williams, G.J. Inversion of extender unit selectivity in the erythromycin polyketide synthase by acyltransferase domain engineering (2017), ACS Chem. Biol., 12, 114-123 .
[Robbins 2016] Robbins, T.; Kapilivsky, J.; Cane, D.E.; Khosla, C. Roles of conserved active site residues in the ketosynthase domain of an assembly line polyketide synthase (2016), Biochemistry, 55, 4476-4484 .
[Ostrowski 2016] Ostrowski, M.P.; Cane, D.E.; Khosla, C. Recognition of acyl carrier proteins by ketoreductases in assembly line polyketide synthases (2016), J. Antibiot., 69, 507-510 .